EC 3.1.11.2: exodeoxyribonuclease III

Other names: E.coli exonuclease III; exonuclease III
Class: Hydrolases (EC 3.-.-.-) > Acting on ester bonds (EC 3.1.-.-) > Exodeoxyribonucleases producing 5'-phosphomonoesters (EC 3.1.11.-)
Reaction catalysed:
- Exonucleolytic cleavage in the 3'- to 5'-direction to yield nucleoside 5'-phosphates
Comments:
- Preference for double-stranded DNA.
- Has endonucleolytic activity near apurinic sites on DNA.
- Similar enzyme: Haemophilus influenzae exonuclease.
- Formerly EC 3.1.4.27.
Cofactors recorded on its proteins: Mg(2+) (32), Mn(2+) (26)

Swiss-Prot proteins (37 in 27 organisms):
- Arabidopsis thaliana (Mouse-ear cress): ARP (P45951)
- Bacillus subtilis (strain 168): exoA (P37454)
- Bos taurus (Bovine): APEX1 (P23196), APEX2 (Q5E9N9), TREX1 (Q9BG99)
- Caenorhabditis elegans: mrt-2 (G5EC44)
- Danio rerio (Zebrafish) (Brachydanio rerio): apex1 (A0MTA1)
- Drosophila melanogaster (Fruit fly): Rrp1 (P27864)
- Escherichia coli (strain K12): xthA (P09030)
- Gorilla gorilla gorilla (Western lowland gorilla): APEX1 (A1YES6)
- Haemophilus influenzae (strain ATCC 51907 / DSM 11121 / KW20 / Rd): xthA (P44318)
- Homo sapiens (Human): APEX1 (P27695), APEX2 (Q9UBZ4), RAD9A (Q99638), TREX1 (Q9NSU2), TREX2 (Q9BQ50)
- Macaca fascicularis (Crab-eating macaque) (Cynomolgus monkey): RAD9A (Q4R5X9)
- Methanothermobacter thermautotrophicus (strain ATCC 29096 / DSM 1053 / JCM 10044 / NBRC 100330 / Delta H) (Methanobacterium thermoautotrophicum): MTH_212 (O26314)
- Mus musculus (Mouse): Apex1 (P28352), Apex2 (Q68G58), Rad9a (Q9Z0F6), Trex1 (Q91XB0), Trex2 (Q9R1A9)
- Mycosarcoma maydis (Corn smut fungus) (Ustilago maydis): REC1 (P14746)
- Pan paniscus (Pygmy chimpanzee) (Bonobo): APEX1 (A1YFZ3)
- Pan troglodytes (Chimpanzee): APEX1 (A2T6Y4)
- Plasmodium berghei (strain Anka): APE1 (A0A509ADV9)
- Plasmodium falciparum (isolate 3D7): APE1 (O97240)
- Pongo pygmaeus (Bornean orangutan): APEX1 (A2T7I6)
- Rattus norvegicus (Rat): Apex1 (P43138)
- Saccharomyces cerevisiae (strain ATCC 204508 / S288c) (Baker's yeast): APN2 (P38207)
- Salmonella typhi: xthA (P0A1B0)
- Salmonella typhimurium (strain LT2 / SGSC1412 / ATCC 700720): xthA (P0A1A9)
- Schizosaccharomyces pombe (strain 972 / ATCC 24843) (Fission yeast): apn2 (P87175)
- Streptococcus pneumoniae (strain ATCC BAA-255 / R6): exoA (P0A2X4)
- Streptococcus pneumoniae serotype 4 (strain ATCC BAA-334 / TIGR4): exoA (P0A2X3)
- Xenopus laevis (African clawed frog): apex2.L (Q6DDT4)
